EC 4.2.1.1: carbonic anhydrase (BRENDA) (part 27 of 30)
Reaction: H2CO3 = CO2 + H2O

Chiaramonte, N.; Bua, S.; Ferraroni, M.; Nocentini, A.; Bonardi, A.; Bartolucci, G.; Durante, M.; Lucarini, L.; Chiapponi, D.; Dei, S.; Manetti, D.; Teodori, E.; Gratteri, P.; Masini, E.; Supuran, C.T.; Romanelli, M.N. 2-Benzylpiperazine a new scaffold for potent human carbonic anhydrase inhibitors. Synthesis, enzyme inhibition, enantioselectivity, computational and crystallographic studies and in vivo activity for a new class of intraocular pressure lowering agents (2018), Eur. J. Med. Chem., 151, 363-375 .
Organisms: Homo sapiens
Ki: 0.000146 mM for (S)-4-(3-benzyl-4-methylpiperazine-1-carbonyl)benzene-1-sulfonamide (inhibition of isozyme hCA IV, pH 9.0, 40°C); 0.000161 mM for (S)-4-(2-benzyl-4-methanesulfonylpiperazine-1-carbonyl)benzene-1-sulfonamide (inhibition of isozyme hCA II, pH 9.0, 40°C); 0.000166 mM for (R)-4-[2-benzyl-4-(2-phenylacetyl)piperazine-1-carbonyl]benzene-1-sulfonamide (inhibition of isozyme hCA IX, pH 9.0, 40°C); 0.00017 mM for (S)-1-[4-(benzenesulfonyl)-2-benzylpiperazin-1-yl]ethan-1-one (inhibition of isozyme hCA IX, pH 9.0, 40°C); 0.000176 mM for (R)-4-(2,4-dibenzylpiperazine-1-carbonyl)benzenesulfonamide (inhibition of isozyme hCA II, pH 9.0, 40°C); 0.000177 mM for (S)-4-[3-benzyl-4-(2-phenylacetyl)piperazine-1-carbonyl]benzene-1-sulfonamide (inhibition of isozyme hCA IX, pH 9.0, 40°C); 0.000181 mM for (R)-4-(3-benzyl-4-methanesulfonylpiperazine-1-carbonyl)benzene-1-sulfonamide (inhibition of isozyme hCA IX, pH 9.0, 40°C); 0.000186 mM for (S)-4-(2-benzyl-4-methanesulfonylpiperazine-1-carbonyl)benzene-1-sulfonamide (inhibition of isozyme, pH 9.0, 40°C); 0.000191 mM for (S)-4-[2-benzyl-4-(2-phenylacetyl)piperazine-1-carbonyl]benzene-1-sulfonamide (inhibition of isozyme hCA IX, pH 9.0, 40°C); 0.000198 mM for (R)-1-[4-(benzenesulfonyl)-2-benzylpiperazin-1-yl]ethan-1-one (inhibition of isozyme hCA IX, pH 9.0, 40°C); 0.000205 mM for (R)- 4-(4-benzoyl-2-benzylpiperazine-1-carbonyl)benzene-1-sulfonamide (inhibition of isozyme hCA IX, pH 9.0, 40°C); 0.000225 mM for (S)-4-(3-benzylpiperazine-1-carbonyl)benzene-1-sulfonamide (inhibition of isozyme hCA IX, pH 9.0, 40°C); 0.000227 mM for (S)- 4-(4-benzoyl-2-benzylpiperazine-1-carbonyl)benzene-1-sulfonamide (inhibition of isozyme hCA IX, pH 9.0, 40°C); 0.0002273 mM for (R)-4-(4-acetyl-3-benzylpiperazine-1-carbonyl)benzene-1-sulfonamide (inhibition of isozyme hCA IX, pH 9.0, 40°C); 0.000232 mM for (R)-4-(2-benzyl-4-methanesulfonylpiperazine-1-carbonyl)benzene-1-sulfonamide (inhibition of isozyme hCA IX, pH 9.0, 40°C); 0.000245 mM for (S)-4-[4-(benzenesulfonyl)-3-benzylpiperazine-1-carbonyl]benzene-1-sulfonamide (inhibition of isozyme hCA I, pH 9.0, 40°C); 0.000245 mM for (S)-4-(4-benzoyl-3-benzylpiperazine-1-carbonyl)benzene-1-sulfonamide (inhibition of isozyme hCA IX, pH 9.0, 40°C); 0.00025 mM for (S)-4-(3,4-dibenzylpiperazine-1-carbonyl)benzene-1-sulfonamide (inhibition of isozyme hCA IX, pH 9.0, 40°C); 0.0002645 mM for 4-[(2S)-2-benzylpiperazine-1-carbonyl]benzene-1-sulfonamide (inhibition of isozyme hCA II, pH 9.0, 40°C); 0.0003278 mM for (S)-4-(3-benzyl-4-methylpiperazine-1-carbonyl)benzene-1-sulfonamide (inhibition of isozyme hCA II, pH 9.0, 40°C); 0.0003303 mM for (S)-4-[4-(benzenesulfonyl)-2-benzylpiperazine-1-carbonyl]benzene-1-sulfonamide (inhibition of isozyme, pH 9.0, 40°C); 0.0003425 mM for (S)- 4-(2-benzyl-4-methylpiperazine-1-carbonyl)benzene-1-sulfonamide (inhibition of isozyme hCA IV, pH 9.0, 40°C); 0.0003586 mM for (S)- 4-(2-benzyl-4-methylpiperazine-1-carbonyl)benzene-1-sulfonamide (inhibition of isozyme hCA II, pH 9.0, 40°C); 0.00036 mM for (R)-4-[4-(benzenesulfonyl)-3-benzylpiperazine-1-carbonyl]benzene-1-sulfonamide (inhibition of isozyme hCA IX, pH 9.0, 40°C); 0.000371 mM for (S)-4-[3-benzyl-4-(2-phenylacetyl)piperazine-1-carbonyl]benzene-1-sulfonamide (inhibition of isozyme hCA IV, pH 9.0, 40°C); 0.0003802 mM for (R)-4-(3,4-dibenzylpiperazine-1-carbonyl)benzene-1-sulfonamide (inhibition of isozyme hCA I, pH 9.0, 40°C); 0.0004185 mM for (R)-4-(3,4-dibenzylpiperazine-1-carbonyl)benzene-1-sulfonamide (inhibition of isozyme hCA IX, pH 9.0, 40°C); 0.0004219 mM for 4-[(2S)-2-benzylpiperazine-1-carbonyl]benzene-1-sulfonamide (inhibition of isozyme, pH 9.0, 40°C); 0.0004557 mM for (R)-4-(2,4-dibenzylpiperazine-1-carbonyl)benzenesulfonamide (inhibition of isozyme, pH 9.0, 40°C); 0.0005426 mM for (S)-4-[3-benzyl-4-(2-phenylacetyl)piperazine-1-carbonyl]benzene-1-sulfonamide (inhibition of isozyme hCA I, pH 9.0, 40°C); 0.0005686 mM for (S)-4-(3-benzyl-4-methylpiperazine-1-carbonyl)benzene-1-sulfonamide (inhibition of isozyme hCA I, pH 9.0, 40°C)
Ki: 0.000707 mM for (S)-4-(2-benzyl-4-methylpiperazine-1-carbonyl)benzene-1-sulfonamide (inhibition of isozyme, pH 9.0, 40°C); 0.001207 mM for (R)- 4-(2-benzyl-4-methylpiperazine-1-carbonyl)benzene-1-sulfonamide (inhibition of isozyme hCA IX, pH 9.0, 40°C); 0.001207 mM for (R)-4-[4-(benzenesulfonyl)-2-benzylpiperazine-1-carbonyl]benzene-1-sulfonamide (inhibition of isozyme hCA IX, pH 9.0, 40°C); 0.001432 mM for (S)- 4-(2-benzyl-4-methylpiperazine-1-carbonyl)benzene-1-sulfonamide (inhibition of isozyme hCA IX, pH 9.0, 40°C); 0.001442 mM for 4-[(2R)-2-benzylpiperazine-1-carbonyl]benzene-1-sulfonamide (inhibition of isozyme hCA IX, pH 9.0, 40°C); 0.00152 mM for (R)-4-[3-benzyl-4-(2-phenylacetyl)piperazine-1-carbonyl]benzene-1-sulfonamide (inhibition of isozyme hCA IX, pH 9.0, 40°C); 0.001589 mM for (S)-4-[4-(benzenesulfonyl)-3-benzylpiperazine-1-carbonyl]benzene-1-sulfonamide (inhibition of isozyme hCA IX, pH 9.0, 40°C); 0.001659 mM for (R)-4-(4-benzoyl-3-benzylpiperazine-1-carbonyl)benzene-1-sulfonamide (inhibition of isozyme hCA IX, pH 9.0, 40°C); 0.001716 mM for (S)-4-(3-benzyl-4-methylpiperazine-1-carbonyl)benzene-1-sulfonamide (inhibition of isozyme hCA IX, pH 9.0, 40°C); 0.001718 mM for (R)-4-(3-benzylpiperazine-1-carbonyl)benzene-1-sulfonamide (inhibition of isozyme hCA IX, pH 9.0, 40°C); 0.001811 mM for (R)-4-(3-benzyl-4-methylpiperazine-1-carbonyl)benzene-1-sulfonamide (inhibition of isozyme hCA IX, pH 9.0, 40°C); 0.002626 mM for (R)-17(R)-4-[2-benzyl-4-(4-sulfamoylbenzoyl)piperazine-1-carbonyl]benzene-1-sulfonamide (inhibition of isozyme hCA IX, pH 9.0, 40°C); 0.002639 mM for (R)-4-(2,4-dibenzylpiperazine-1-carbonyl)benzenesulfonamide (inhibition of isozyme hCA IX, pH 9.0, 40°C)
Function: the polypeptide segment Val131-Asp136 in CA IV arranges in an extended loop conformation rich of charged residues extending to the outside
pH optimum: 7.5 (assay at)
Temperature optimum: 25 °C (assay at)
Crystal structure: purified enzyme in complex with inhibitors (S)-4-(4-acetyl-3-benzylpiperazine-1-carbonyl)benzene-1-sulfonamide and (S)-4-[2-benzyl-4-(4-sulfamoylbenzoyl)piperazine-1-carbonyl]benzene-1-sulfonamide, sitting drop vapor diffusion method, mixing of 0.002 ml of 10 mg/ml protein in 20 mM Tris-HCl, pH 9.0, with 0.002 ml of a solution of 28-31% PEG 4000, 0.2 M sodium acetate, 0.1 M Tris, pH 8.5-9.0 and equilibration against the same solution at 23°C, fifteen days, afterwards the crystals are soaked in 5 mM inhibitor solutions for 3 days, X-ray diffraction structure determination and analysis at 1.5-1.6 A resolution
Names used: CA1; CA2; CA4; CA9; hCA I; HCA II; hCA IV; hCA IX

Feng, H.Z.; Jin, J.P. Carbonic anhydrase III is expressed in mouse skeletal muscles independent of fiber type-specific myofilament protein isoforms and plays a role in fatigue resistance (2016), Front. Physiol., 7, 597 .
Organisms: Mus musculus, Mus musculus 129SEVE
Protein: Ca3 (P16015) [Mus musculus, Mus musculus 129SEVE]
Natural substrates and products: H2CO3 <=> CO2 + H2O [Mus musculus, Mus musculus 129SEVE]
Function: malfunction (loss of CAIII in soleus and tibialanterior (TA) muscles in Car3-KO mice does not change muscle mass, sarcomere protein isoform contents, mitochondrial function, and the baseline twitch and tetanic contractility as compared with age-matched wild-type controls. Car3-KO TA muscle shows faster force reduction at the beginning but higher resistance at the end during a fatigue test, followed by slower postfatigue recovery than that of wild-type TA muscle. Superfused Car3-KO soleus muscle also have faster total force reduction during fatigue test than that of wild-type soleus. It shows less elevation of resting tension followed by a better postfatigue recovery under acidotic stress. Car3-KO increases the resistance of soleus muscle to acidosis) [Mus musculus]; physiological function (expressing similar fast type of myofilament proteins, CAIII-positive tibial anterior muscle exhibits higher tolerance to fatigue than that of CAIII-negative fast twitch extensor digitorum longus muscle in in situ contractility studies) [Mus musculus]
Source tissue: liver [Mus musculus]; immunohistochemic analysis using monoclonal antibody against CP3, mAb CP3, detailed overview. No CAIII is detected by CP3 in mouse heart and bladder smooth muscle, or in extensor digitorum longus muscle [Mus musculus]; skeletal muscle (tibial anterior musle and soleus muscle, broad expression of CAIII in mouse skeletal muscles. Postnatal downregulation and reexpression of CAIII in adult tibial anterior muscle) [Mus musculus]; white adipose tissue [Mus musculus]
Variants: generation of Car3-knockout mice. Loss of CAIII in soleus and tibialanterior (TA) muscles in Car3-KO mice does not change muscle mass, sarcomere protein isoform contents, and the baseline twitch and tetanic contractility as compared with age-matched wild-type controls. Car3-KO TA muscle shows faster force reduction at the beginning but higher resistance at the end during a fatigue test, followed by slower postfatigue recovery than that of wild-type TA muscle. Superfused Car3-KO soleus muscle also have faster total force reduction during fatigue test than that of wild-type soleus. It shows less elevation of resting tension followed by a better postfatigue recovery under acidotic stress [Mus musculus]
Names used: CA3 [Mus musculus]; CAIII [Mus musculus]; carbonic anhydrase 3 [Mus musculus]; carbonic anhydrase III [Mus musculus]

Koh, C.Z.Y.; Hiong, K.C.; Choo, C.Y.L.; Boo, M.V.; Wong, W.P.; Chew, S.F.; Neo, M.L.; Ip, Y.K. Molecular characterization of a dual domain carbonic anhydrase from the ctenidium of the giant clam, Tridacna squamosa, and its expression levels after light exposure, cellular localization, and possible role in the uptake of exogenous inorganic carbon (2018), Front. Physiol., 9, 281 .
Organisms: Tridacna squamosa
Protein: A0A2R2Y2Q1
Natural substrates and products: H2CO3 <=> CO2 + H2O
Metals and ions: Zn2+ (required, zinc enzyme, one of the Zn2+-containing active sites might be located externally and the other one inside the cell. Conserved histidine residues (His116, His118, His141) coordinate the Zn2+-containing catalytic site)
Function: the deduced enzyme DDCA sequence contains two distinct alpha-CA domains, each with a specific catalytic site. Each alpha-CA domain of the DDCA has its own set of catalytic and active sites. The first alpha-CA domain comprised the three histidine residues (His116, His118, His141) which coordinate the Zn2+-containing catalytic site, the hydrophobic residues (Val143, Val164, Leu224, Val233, Trp235) that form the CO2 binding pocket, and the gatekeeper residues (Glu128, Thr226). In the first alpha-CA domain, the active binding site for HCO3- and H+ constitutes five hydrophilic residues (Asn85, His87, Gln114, Thr225, and Thr226), of which His87 acts as a proton shuttle for CO2 hydration. Similarly, the Zn2+-containing catalytic site (His391, His393, His416), the hydrophobic residues that form the CO2 binding pocket (Val418, Val439, Leu504, Val513, Trp515), and the gatekeeper residues (Glu403, Thr506) are conserved in the second alpha-CA domain. Unlike the first alpha-CA domain, six hydrophilic residues (Asn361, His363, Gln366, Gln389, Thr505, and Thr506) are found in the second alpha-CA domain, and His363 serves as a proton shuttle for CO2 hydration; physiological function (the ctenidial DDCA is positioned to dehydrate HCO3- to CO2 in seawater, and to hydrate the CO2 that has permeated the apical membrane back to HCO3- in the cytoplasm. During insolation, the host clam needs to increase the uptake of inorganic carbon from the ambient seawater to benefit the symbiotic zooxanthellae. Only then can the symbionts conduct photosynthesis and share the photosynthates with the host. Enzyme DDCA might participate in the light-enhanced uptake and assimilation of exogenous inorganic carbon)
Expression: up-regulated (the transcript and protein levels of DDCA/DDCA in the ctenidium of Tridacna squamosa increase significantly after 6 and 12 h of exposure to light, respectively)
Localisation: membrane (membrane-bound, at apical membrane of some epithelial cells surrounding the tertiary water channels and to a lesser extent at the apical membrane of some epithelial apical immunofluorescence epithelial cells as compared with the control. Presence of two transmembrane regions in the DDCA); the signal peptide (residue 1-22) is predicted to be extracellular, and the GPI anchor is predicted to be Ala576 located near the 3' end of the second CA domain
Source tissue: ctenidium (DDCA is expressed predominantly in the ctenidium); epithelial cell (at apical membrane of some epithelial cells surrounding the tertiary water channels and to a lesser extent at the apical membrane of some epithelial apical immunofluorescence epithelial cells as compared with the control); mantle; the DDCA is localized apically in certain epithelial cells near the base of the ctenidial filament and the epithelial cells surrounding the tertiary water channels. No or very poor expression in inner mantle, foot muscle, byssal muscle, heart, hepatopancreas, and kidney of Tridacna squamosa kept in darkness for 12 h, immunofluorescent tissue distribution analysis
Subunits: x * 66700, about, sequence calculation
Cloning: DNA and amino acid sequence determination and analysis, sequence comparisons and phylogenetic tree
Names used: DDCA; dual-domain carbonic anhydrase

Wang, G.L.; Wang, Q.; Xu, Z.C.; Wang, Y.Y.; Li, J.L. Identification, structural characterization and expression analysis of a novel carbonic anhydrase from freshwater mussel Hyriopsis cumingii (2017), Gene, 636, 78-86 .
Organisms: Hyriopsis cumingii
Protein: A0A220A4U9
Natural substrates and products: H2CO3 <=> CO2 + H2O
Metals and ions: Zn2+ (required, metalloenzyme, residues His130, His132, and His155 are zinc iron binding sites)
Function: the CA domain of the enzyme includes 7 active site residues: His93, Gln128, His130, His132, Glu142, His155 and Thr248. Residues His130, His132, and His155 are zinc iron binding sites; physiological function (Hyriopsis cumingii isozyme HcCA3 play a role in the formation of shell and pearl sac formation. The mantle epithelial cell of acceptor mussels sharply divide and proliferate after being stimulated and wrap the stimulus to form pearl sac gradually. Pearl sac gradually secretes pearl essence layer by layer around stimulus and form pearl ultimately. HcCA3 expression in different parts of the mantle shows different trends during pearl formation, which suggests that it plays different roles in the process)
Source tissue: epidermis (in-situ hybridization shows that the HcCA3 is expressed in both inside and outside epidermal cells); mantle (expression in the posterior mantle pallial (pMP) is significantly higher than that in the anterior mantle pallial (aMP), and expression is low in the mantle center (MC). Expression in the aMP, pMP and MC is significantly higher in purple mussels compared with that in white mussels); the protein sequence of the enzyme contains a signal peptide composed of 19 amino acid residues (MVVATVILLLACAAVSNCV). Quantitative RT-PCR expression analysis and in-situ hybridization in mussel tissues, overview
Post-translational modification: glycoprotein (the HcCA3 isozyme contains four N-glycosylation sites: Asn37, Asn44, Asn195, and Asn253); phosphoprotein (the HcCA3 isozyme contains five KinasePhos sites: Tyr24, Ser25, Ser220, Thr236, Thr249 and Ser343)
Subunits: x * 36690, isozyme CA3, sequence calculation, x * 40000, SDS-PAGE
pI: 5.92 (sequence calculation)
Cloning: gene CA3, DNA and amino acid sequence determination and analysis, sequence comparisons, quantitative RT-PCR expression analysis
Names used: alpha-CA; alpha-carbonic anhydrase; CA3; HcCA3

Sumi, K.R.; Kim, S.C.; Natarajan, S.; Choi, K.S.; Choi, M.R.; Kim, H.T.; Park, J.I.; Nou, I.S.; Gilmour, K.M.; Kho, K.H. Molecular cloning and characterization of secretory carbonic anhydrase VI in pufferfish (Takifugu rubripes) (2018), Gene, 640, 57-65 .
Organisms: Takifugu rubripes
Protein: A0A2D1CFJ9
Natural substrates and products: H2CO3 <=> CO2 + H2O
Metals and ions: Zn2+ (required, metalloenzyme)
Function: evolution (comparisons of putative active site residues between CA II and CA VI from humans and several fishes); homology modeling of puffer CA VI is performed using the crystal structure of human carbonic anhydrase XIV as a template structure; physiological function (pufferfish CA VI is an extracellular secretory protein)
Localisation: extracellular (the isozyme VI is secreted)
Source tissue: liver (the pufferfish CA VI is highly expressed in liver tissue); quantitative and semiquantitative RT-PCR expression analysis and in situ hybridization
Post-translational modification: glycoprotein (isozyme CA VI contains three potential N-linked glycosylation sites); two cysteine residues, Cys28 and Cys209, that are likely to form one disulfide bond, are present in pufferfish CA VI
Subunits: three-dimensional homology structure modeling of carbonic anhydrase VI, overview
Cloning: isozyme carbonic anhydrase 6, DNA and amino acid sequence determination and analysis, sequence comparisons and phylogenetic analysis and tree, quantitative real-time PCR and quantitative/semiquantitative RT-PCR expression analysis
Names used: CA VI; carbonic anhydrase 6; carbonic anhydrase VI; secretory carbonic anhydrase VI

Faridi, S.; Satyanarayana, T. Characteristics of recombinant alpha-carbonic anhydrase of polyextremophilic bacterium Bacillus halodurans TSLV1 (2016), Int. J. Biol. Macromol., 89, 659-668 .
Organisms: Halalkalibacterium halodurans, Halalkalibacterium halodurans TSLV1
Protein: A0A0N9WRG3 [Halalkalibacterium halodurans, Halalkalibacterium halodurans TSLV1]
Natural substrates and products: CO2 + H2O <=> H2CO3 [Halalkalibacterium halodurans, Halalkalibacterium halodurans TSLV1]; H2CO3 <=> CO2 + H2O [Halalkalibacterium halodurans, Halalkalibacterium halodurans TSLV1]
Substrates and products: mineralization of CO2 using recombinant BhCA leads to accelerated precipitation of CaCO3 in calcite form. Recombinant BhCA also functions as an efficient virtual peroxidase when Zn2+ is substituted with Mn2+ [Halalkalibacterium halodurans, Halalkalibacterium halodurans TSLV1]
Metals and ions: Mn2+ (BhCA also functions as an efficient virtual peroxidase when Zn2+ is substituted with Mn2+) [Halalkalibacterium halodurans]; no effect on enzyme activity at 5 mM by Ca2+, NH4+, Mg2+, Ba2+, and Mn2+ [Halalkalibacterium halodurans]; Sn2+ (activates about 40% at 5 mM) [Halalkalibacterium halodurans]; Zn2+ (required, metalloenzyme) [Halalkalibacterium halodurans]
Inhibitors (-): 2,6-PDCA [Halalkalibacterium halodurans]; 2-mercaptoethanol (15% inhibition at 5 mM) [Halalkalibacterium halodurans]; acetazolamide (strong inhibition at 5 mM) [Halalkalibacterium halodurans]; Ag+ (inhibits by 17% at 5 mM, no inhibition at 1 mM) [Halalkalibacterium halodurans]; Al3+ (inhibits by 12% at 5 mM, no inhibition at 1 mM) [Halalkalibacterium halodurans]; Co2+ (inhibits by 74% at 5 mM) [Halalkalibacterium halodurans]; Cu2+ (inhibits completely at 5 mM, 66% inhibition at 1 mM) [Halalkalibacterium halodurans]; diethyl dicarbonate (strong inhibition at 5 mM) [Halalkalibacterium halodurans]; DTT (60% inhibition at 5 mM) [Halalkalibacterium halodurans]; EDTA [Halalkalibacterium halodurans]; ethyl 3-(3-dimethylaminopropyl)-carbodiimide (80% inhibition at 5 mM, via irreversible modification of carboxyl groups or thepresence of catalytically active tyrosine in the enzyme molecule) [Halalkalibacterium halodurans]; Fe2+ (inhibits completely at 5 mM, 74% inhibition at 1 mM) [Halalkalibacterium halodurans]; Fe3+ (inhibits completely at 5 mM, 75% inhibition at 1 mM) [Halalkalibacterium halodurans]; Hg2+ (inhibits completely at 5 mM, 78% inhibition at 1 mM) [Halalkalibacterium halodurans]; iodoacetic acid [Halalkalibacterium halodurans]; N-bromosuccinimide (strong inhibition at 5 mM) [Halalkalibacterium halodurans]; N-ethylmaleimide (strong inhibition at 5 mM) [Halalkalibacterium halodurans]; Na+ (inhibits by 25% at 2 mM) [Halalkalibacterium halodurans]; Ni2+ (inhibits by 84% at 5 mM, 80% inhibition at 1 mM) [Halalkalibacterium halodurans]; Pb2+ (inhibits by 30% at 5 mM) [Halalkalibacterium halodurans]; PMSF (80% inhibition at 5 mM) [Halalkalibacterium halodurans]; SDS [Halalkalibacterium halodurans]; Triton X-100 [Halalkalibacterium halodurans]; Tween 80 [Halalkalibacterium halodurans]; Woodward's reagent K (WRK) [Halalkalibacterium halodurans]; Zn2+ (inhibits by 95% at 5 mM) [Halalkalibacterium halodurans]
Function: residues H137, H139, H156, and H110 present in the active site play an important role in catalysis, the active site of recombinant BhCA is also composed of conserved Glu and Asp acid residues [Halalkalibacterium halodurans]; physiological function (carbonic anhydrase is a biocatalyst that catalyzes the hydration of CO2to bicarbonate and protons, and an alkalistable and moderately thermostable alpha-carbonic anhydrase) [Halalkalibacterium halodurans]
Subunits: homodimer [Halalkalibacterium halodurans]; structural secondary composition of rBhCA at different pH values, overview [Halalkalibacterium halodurans]
Molecular weight: 75000 Da (about) [Halalkalibacterium halodurans]
pH optimum: 8.3 (assay at) [Halalkalibacterium halodurans]
Temperature optimum: 37 °C (assay at) [Halalkalibacterium halodurans]
pH stability: 6-11 (purified recombinant enzyme, completely stable within this range for 48 h) [Halalkalibacterium halodurans]
Thermal stability: 50-72 °C (Tm of BhCA is 72°C, T1/2 values at 50°C and 60°C are 66 min and 24 min, respectively) [Halalkalibacterium halodurans]
Cloning: recombinant expression of His-tagged wild-type and mutant enzymes in Escherichia coli strain BL21(DE3) achieving a 31.4fold enhancement in CA production for the wild-type, subcloning in Escherichia coli strain DH5alpha. About 50% of wild-type enzyme produced is secreted when recombinant Escherichia coli harboring BhCA-pET22b is cultivated in a medium with EDTA and lysozyme because of the efficient pelB leader sequence, cultvation parameters are optimized for rBhCA secretion [Halalkalibacterium halodurans]
Purification: recombinant His-tagged enzyme from Escherichia coli strain BL21(DE3) medium by nickel affinity chromatography [Halalkalibacterium halodurans]
Application: carbonic anhydrase is a biocatalyst that catalyzes the hydration of CO2 to bicarbonate and protons, thus useful in mitigating green house effect by sequestering CO2 from various point sources [Halalkalibacterium halodurans]
Names used: alpha carbonic anhydrase [Halalkalibacterium halodurans]; alpha-carbonic anhydrase [Halalkalibacterium halodurans]; BhCA [Halalkalibacterium halodurans]

Wahiduzzaman, C.T.; Dar, M.A.; Haque, M.A.; Idrees, D.; Hassan, M.I.; Islam, A.; Ahmad, F. Characterization of folding intermediates during urea-induced denaturation of human carbonic anhydrase II (2017), Int. J. Biol. Macromol., 95, 881-887 .
Organisms: Homo sapiens
Protein: CA2 (P00918)
Natural substrates and products: H2CO3 <=> CO2 + H2O
Metals and ions: Zn2+ (required, metalloenzyme)
Subunits: x * 29000, recombinant enzyme, SDS-PAGE; isozyme HCAII is a beta-sheet dominated monomeric protein of 259 aminoacid residues. The far-UV CD is used to characterize the intermediate states (XI and XII) for secondary structural content, near-UV CD for tertiary structure, dynamic light scatteringfor hydrodynamic radius and ANS fluorescence spectroscopy for the presence of exposed hydrophobic patches. Stable intermediates XI and XII populations of intermediates are prepared by urea-derived protein denaturation at around 2 and 4 M urea, respectively. Urea-induced XI state has characteristics ofmolten globule state while XII state bears characteristics features of pre-molten globule state, overview
pH optimum: 7.5 (assay at)
Temperature optimum: 25 °C (assay at)
Cloning: gene CA2, recombinant expression of His-tagged isozyme HCAII
Purification: recombinant His-tagged isozyme HCAII by nickel affinity chromatography, ultrafiltration, and gel filtration, to homogeneity
Names used: CA II; CA2; carbonic anhydrase II; hCAII; human carbonic anhydrase II

Di Fiore, A.; Alterio, V.; Monti, S.M.; De Simone, G.; D'Ambrosio, K. Thermostable carbonic anhydrases in biotechnological applications (2015), Int. J. Mol. Sci., 16, 15456-15480 .
Organisms: Bos taurus, Caminibacter mediatlanticus, Caminibacter mediatlanticus TB-2, Citrobacter freundii, Desulfovibrio vulgaris, Desulfovibrio vulgaris Hildenborough / ATCC 29579 / DSM 644 / NCIMB 8303, Homo sapiens, Methanosarcina thermophila, Sulfurihydrogenibium azorense, Methanothermobacter thermautotrophicus, Methanothermobacter thermautotrophicus ATCC BAA-927 / DSM 2133 / JCM 14651 / NBRC 100331 / OCM 82 / Marburg, Persephonella marina, Persephonella marina DSM 14350 / EX-H1, Pyrococcus horikoshii, Serratia sp. ISTD04, Sulfurihydrogenibium sp. YO3AOP1, Thermovibrio ammonificans, Thermovibrio ammonificans DSM 15698 / JCM 12110 / HB-1
Protein: CA2 (P00921) [Bos taurus]; A6DAW8 [Caminibacter mediatlanticus, Caminibacter mediatlanticus TB-2]; O4000_05560 (A0A0D7LLM5) [Citrobacter freundii]; cynT (Q72B61) [Desulfovibrio vulgaris, Desulfovibrio vulgaris Hildenborough / ATCC 29579 / DSM 644 / NCIMB 8303]; CA2 (P00918) [Homo sapiens]; cab (D9PU79) [Methanothermobacter thermautotrophicus, Methanothermobacter thermautotrophicus ATCC BAA-927 / DSM 2133 / JCM 14651 / NBRC 100331 / OCM 82 / Marburg]; PERMA_1443 (C0QRB5) [Persephonella marina, Persephonella marina DSM 14350 / EX-H1]; PH1591 (O59257) [Pyrococcus horikoshii]; K4N028 [Serratia sp. ISTD04]; B2V8E3 [Sulfurihydrogenibium sp. YO3AOP1]; Theam_1576 (E8T502) [Thermovibrio ammonificans, Thermovibrio ammonificans DSM 15698 / JCM 12110 / HB-1]
Reaction and mechanism: H2CO3 = CO2 + H2O (the catalytic mechanism for the CO2 hydration reaction consists of two steps. In the first step a zinc-bound hydroxide leads the nucleophilic attack on a CO2 molecule with formation of bicarbonate bound to the zinc ion, which is then substituted by a water molecule. The second step, the rate limiting one, consists of the regeneration of the enzyme reactive species, the zinc-bound hydroxide, via a proton transfer reaction, which occurs from the zinc-bound water molecule to the external buffer. This process is generally assisted by an enzyme residue which acts as proton shuttle) [Methanosarcina thermophila, Homo sapiens, Sulfurihydrogenibium azorense, Pyrococcus horikoshii, Sulfurihydrogenibium sp. YO3AOP1, Caminibacter mediatlanticus, Desulfovibrio vulgaris, Methanothermobacter thermautotrophicus, Serratia sp. ISTD04, Citrobacter freundii, Persephonella marina, Thermovibrio ammonificans, Bos taurus]
Natural substrates and products: H2CO3 <=> CO2 + H2O [Methanosarcina thermophila, Homo sapiens, Sulfurihydrogenibium azorense, Pyrococcus horikoshii, Sulfurihydrogenibium sp. YO3AOP1, Caminibacter mediatlanticus, Desulfovibrio vulgaris, Methanothermobacter thermautotrophicus, Serratia sp. ISTD04, Citrobacter freundii, Persephonella marina, Thermovibrio ammonificans, Bos taurus, Caminibacter mediatlanticus TB-2, Desulfovibrio vulgaris Hildenborough / ATCC 29579 / DSM 644 / NCIMB 8303, Persephonella marina DSM 14350 / EX-H1, Methanothermobacter thermautotrophicus ATCC BAA-927 / DSM 2133 / JCM 14651 / NBRC 100331 / OCM 82 / Marburg, Thermovibrio ammonificans DSM 15698 / JCM 12110 / HB-1]
Substrates and products: stopped-flow enzyme assay [Methanothermobacter thermautotrophicus, Methanothermobacter thermautotrophicus ATCC BAA-927 / DSM 2133 / JCM 14651 / NBRC 100331 / OCM 82 / Marburg]; the enzyme also presents esterase activity [Sulfurihydrogenibium sp. YO3AOP1]; the enzyme shows very high activity compared to other carbonic anhydrases, it has also esterase activity [Sulfurihydrogenibium azorense]
Metals and ions: Co2+ (activates to a 2fold activity compared to the activity with Zn2+) [Methanosarcina thermophila]; Fe2+ (when overproduced in Escherichia coli or in Methanosarcina acetivorans and subsequently anaerobically purified, the enzyme contains Fe2+ in the active site and is 4fold more active. In these conditions, catalytic activity is rapidly lost after exposure to air, as a consequence of the oxidation of Fe2+ to Fe3+ and loss of the metal from the active site, thus convincing evidence is that iron is the physiologically relevant metal for this enzyme) [Methanosarcina thermophila]; analysis of three-dimensional structures of MtCam, in both Zn- and Co-bound forms, overview. Structure comparisons [Methanosarcina thermophila]; Zn2+ (metalloenzyme, the metal ion is required for catalytic activity, coordinated by three histidine residues: His89, His91 and His108, zinc cordination site structure, PDB ID 4G7A) [Sulfurihydrogenibium sp. YO3AOP1]; Zn2+ (metalloenzyme, the metal ion is required for catalytic activity, coordinated by three residues) [Methanosarcina thermophila, Homo sapiens, Sulfurihydrogenibium azorense, Pyrococcus horikoshii, Caminibacter mediatlanticus, Desulfovibrio vulgaris, Serratia sp. ISTD04, Citrobacter freundii, Persephonella marina, Thermovibrio ammonificans, Bos taurus]; Zn2+ (metalloenzyme, the metal ion is required for catalytic activity, coordinated by three residues. Each monomer of the enzyme dimer contains a zinc ion tetrahedrally coordinated by two cysteines (Cys32 and Cys90), one histidine (His87) and a water molecule/hydroxide ion) [Methanothermobacter thermautotrophicus]
Inhibitors (-): acetazolamide [Sulfurihydrogenibium sp. YO3AOP1]
KM: kinetics [Homo sapiens, Sulfurihydrogenibium sp. YO3AOP1, Persephonella marina, Thermovibrio ammonificans]; kinetics, stopped-flow assay method [Sulfurihydrogenibium azorense]
kcat: 17000 s-1 for H2CO3 (pH 8.5, 25°C) [Methanothermobacter thermautotrophicus]; 68000 s-1 for H2CO3 (pH 7.5, 25°C, recombinant enzyme expressed from Escherichia coli and aerobically purified) [Methanosarcina thermophila]; 231000 s-1 for H2CO3 (pH 7.5, 25°C, recombinant enzyme expressed from Methanosarcina acetivorans and anaerobically purified) [Methanosarcina thermophila]; 243000 s-1 for H2CO3 (pH 7.5, 25°C, recombinant enzyme expressed from Escherichia coli and anaerobically purified) [Methanosarcina thermophila]; 320000 s-1 for H2CO3 (pH 7.5, 20°C) [Persephonella marina]; 935000 s-1 for H2CO3 (pH 7.5, 20°C) [Sulfurihydrogenibium sp. YO3AOP1]; 1400000 s-1 for H2CO3 (pH 7.5, 20°C) [Homo sapiens]; 1600000 s-1 for H2CO3 (pH 7.5, 20°C) [Thermovibrio ammonificans]; 4400000 s-1 for H2CO3 (pH 7.5, 20°C) [Sulfurihydrogenibium azorense]
kcat/KM: 3100 mM-1 s-1 for H2CO3 (pH 7.5, 25°C, recombinant enzyme expressed from Escherichia coli and aerobically purified) [Methanosarcina thermophila]; 3900 mM-1 s-1 for H2CO3 (pH 7.5, 25°C, recombinant enzyme expressed from Methanosarcina acetivorans and anaerobically purified) [Methanosarcina thermophila]; 5400 mM-1 s-1 for H2CO3 (pH 7.5, 25°C, recombinant enzyme expressed from Escherichia coli and anaerobically purified) [Methanosarcina thermophila]; 5900 mM-1 s-1 for H2CO3 (pH 8.5, 25°C) [Methanothermobacter thermautotrophicus]; 30000 mM-1 s-1 for H2CO3 (pH 7.5, 20°C) [Persephonella marina]; 110000 mM-1 s-1 for H2CO3 (pH 7.5, 20°C) [Sulfurihydrogenibium sp. YO3AOP1]; 150000 mM-1 s-1 for H2CO3 (pH 7.5, 20°C) [Homo sapiens]; 160000 mM-1 s-1 for H2CO3 (pH 7.5, 20°C) [Thermovibrio ammonificans]; 350000 mM-1 s-1 for H2CO3 (pH 7.5, 20°C) [Sulfurihydrogenibium azorense]
Function: evolution (the dimeric arrangement is a peculiar feature of all bacterial alpha-CAs so far structurally characterized) [Homo sapiens, Sulfurihydrogenibium azorense, Sulfurihydrogenibium sp. YO3AOP1, Persephonella marina, Thermovibrio ammonificans, Bos taurus]; structure analysis. Enzyme Cab shows significant structural differences with respect to the other enzymes of beta-class in the N-terminus, C-terminus and in the region encompassing residues 90-125. Moreover, it presents a less extended C-terminal region, being the smallest beta-CA so far characterized [Methanothermobacter thermautotrophicus]; structure comparisons [Homo sapiens, Pyrococcus horikoshii]; structure comparisons, residues His2 and His207 in enzyme SazCA from Sulphurihydrogenibium azorense, as compared to Glu2 and Gln207 in enzyme SspCA from Sulfurihydrogenibium yellowstonense, are proposed to be responsible for the higher SazCA catalytic activity [Sulfurihydrogenibium sp. YO3AOP1]; structure comparisons, residues His2 and His207 in SazCA, compared Glu2 and Gln207 in enzyme SspCA from Sulfurihydrogenibium yellowstonense, are proposed to be responsible for the higher SazCA catalytic activity [Sulfurihydrogenibium azorense]; physiological function (gamma-CAs are widely distributed in all three phylogenetic domains of life, playing important roles in the global carbon cycle) [Methanosarcina thermophila, Pyrococcus horikoshii]
Variants: E234P (site-directed mutagenesis, residue Glu234, which is positioned in a surface loop, is substituted with a proline residue. Thermal stability analysis of this variant indicates an enhanced melting temperature of about 3°C compared to the wild-type enzyme) [Homo sapiens]; capture of CO2 from flue gas in bio-mimetic CO2 capture systems to reduce the concentration of CO2 in the atmosphere, method technology, overview [Sulfurihydrogenibium sp. YO3AOP1, Caminibacter mediatlanticus, Desulfovibrio vulgaris, Methanothermobacter thermautotrophicus, Serratia sp. ISTD04, Citrobacter freundii, Persephonella marina, Thermovibrio ammonificans]; capture of CO2 from flue gas in bio-mimetic CO2 capture systems to reduce the concentration of CO2 in the atmosphere, method technology, overview. Immobilizing the enzyme within solid supports improves the method. Formation of gamma-CA nanoassemblies, where individual enzymes are connected to each other and make multiple linked interactions with the reactor surface. This can be achieved by mutating specific enzyme residues to cysteines, in order to introduce sites for biotinylation, thus allowing the subsequent formation of stable nanostructures by cross-linking of biotinylated-gamma-CAs with streptavidin tetramers. Further addition of an immobilization sequence at amino- or carboxy-terminus also allows for a controlled and reversible immobilization of the gamma-CA to a functionalized surface [Methanosarcina thermophila, Pyrococcus horikoshii]; substitution in hCA II of residues 23 and 203 with two cysteines (dsHCA II) to reproduce a disulfide bridge conserved in many members of alpha-CA class. Thermal stability investigations of this variant shows that the melting temperature is enhanced by 14°C compared to the wild-type enzyme, while the catalytic efficiency is similar to that of native enzyme [Homo sapiens]
Subunits: dimer (enzyme Cab is a dimer with the typical alpha/beta fold of beta-CAs. The two monomers within the dimer are related by a 2fold axis and their structure consists of a central beta-sheet core composed of five strands. Upon dimer formation, an extended beta-sheet core encompassing the entire dimer is formed. Several alpha-helices pack onto this beta-structural motif, resulting in a large interface area between the two enzyme subunits) [Methanothermobacter thermautotrophicus]; dimer (enzyme SspCA forms a dimer characterized by a large interface area and stabilized by several polar and hydrophobic interactions) [Sulfurihydrogenibium sp. YO3AOP1]; enzyme Cab shows significant structural differences with respect to the other enzymes of beta-class in the N-terminus, C-terminus and in the region encompassing residues 90-125. Moreover, it presents a less extended C-terminal region, being the smallest beta-CA so far characterized [Methanothermobacter thermautotrophicus]; the alpha-CA presents a fold characterized by a central ten-stranded beta-sheet surrounded by several helices and additional beta-strands. The active site is found in a deep conical cavity which extends from the protein surface to the center of the molecule, with the catalytic zinc ion positioned at the bottom of this cavity [Sulfurihydrogenibium sp. YO3AOP1]
pH optimum: 7.5 (assay at) [Methanosarcina thermophila, Homo sapiens, Sulfurihydrogenibium azorense, Sulfurihydrogenibium sp. YO3AOP1, Persephonella marina, Thermovibrio ammonificans]; 8.5 (assay at) [Methanothermobacter thermautotrophicus]
Temperature optimum: 20 °C (assay at) [Homo sapiens, Persephonella marina, Thermovibrio ammonificans]; 25 °C (assay at) [Methanosarcina thermophila, Methanothermobacter thermautotrophicus]; 80 °C [Sulfurihydrogenibium azorense]; 95 °C [Sulfurihydrogenibium sp. YO3AOP1]
Temperature range: 100 °C (esterase and CO2 hydration activity, activity range) [Sulfurihydrogenibium azorense]
Thermal stability: 40 °C (half-life of the enzyme is 152 days) [Thermovibrio ammonificans]; 40 °C (half-life of the enzyme is 53 days) [Sulfurihydrogenibium sp. YO3AOP1]; 40 °C (half-life of the enzyme is 6 days) [Bos taurus]; 40 °C (half-life of the enzyme is 75 days) [Persephonella marina]; 55-75 °C (the purified enzyme retains catalytic activity if incubated for 15 min at 55°C, but only a little activity is recovered when the enzyme is incubated above 75°C) [Methanosarcina thermophila]; 60 °C (half-life of the enzyme is 29 days) [Persephonella marina]; 60 °C (half-life of the enzyme is 77 days) [Thermovibrio ammonificans]; 70 °C (half-life of the enzyme is 8 days) [Sulfurihydrogenibium sp. YO3AOP1]; 70 °C (half-life of the enzyme is less than one day) [Bos taurus]; 75-90 °C (enzyme Cab retains its activity after incubation at temperatures up to 75°C for 15 min, whereas poor activity is recovered when the enzyme is incubated at temperatures of 90°C or higher) [Methanothermobacter thermautotrophicus]; 100 °C (purified enzyme SazCA is able to retain CO2 hydration activity after incubation for 3 h) [Sulfurihydrogenibium azorense]